Caption: Synthesis of 3,5-bis(fluoroaryl)-NMe-pyrazoles. Pathway A: from in situ formed vinamidiniums; Pathway B: from isolated vinamides.
Paper: Fluoroalkyl Amino Reagents (FARs): A General Approach towards the Synthesis of Heterocyclic Compounds Bearing Emergent Fluorinated Substituents. Bruno Commare, et al. Molecules. 2017 Jun;22(6):977. PMC6152730, S25
Pathway figure: Synthesis of 3,5-bis(fluoroaryl)-NMe-pyrazoles
